# Xanthoaphin
KEGG compound C01863
Also called: Xanthoaphin fb

## Properties
* Formula: C30H26O10
* Exact mass: 546.1526
* Mol weight: 546.52

## Reactions
* Protoaphin aglucone <=> Xanthoaphin + H2O (R03742, EC 4.2.1.73)

## Cross-references
* CAS: 1674-44-8
* PubChem: 4977
* ChEBI: 18073
* J-GLOBAL: J244.841F
